vitamin K1 oxide
Rattus norvegicus, Comparative Toxicogenomics Database, MeSH C016186

Interactions in context:
- VKORC1 protein affects the reduction of vitamin K1 oxide (PMID 23928358)
- Warfarin inhibits the reaction [VKORC1 protein affects the reduction of vitamin K1 oxide] (PMID 23928358)
- VKORC1L1 protein results in increased reduction of vitamin K1 oxide (PMID 23928358)
- Warfarin affects the reaction [VKORC1L1 protein results in increased reduction of vitamin K1 oxide] (PMID 23928358)
